# N1-aminopropylagmatine ureohydrolase
KEGG ortholog K27683
Symbol: apauh
EC: 3.5.3.24

[Reactions catalysed]
N1-(3-Aminopropyl)agmatine + H2O <=> Spermidine + Urea (R10347)

[Pathways]
Arginine and proline metabolism (map00330)
Metabolic pathways (map01100)
Biosynthesis of secondary metabolites (map01110)

[Functional classification]
Enzymes > 3. Hydrolases > 3.5  Acting on carbon-nitrogen bonds, other than peptide bonds > 3.5.3  In linear amidines > 3.5.3.24  N1-aminopropylagmatine ureohydrolase

[Genes in model organisms]
Synechocystis sp. PCC 6803: sll0228

[Cross-references]
COG: COG0010
GO: 0043920

[References]
Ohnuma M et al. N1-aminopropylagmatine, a new polyamine produced as a key intermediate in polyamine biosynthesis of an extreme thermophile, Thermus thermophilus. J Biol Chem 280:30073-82 (2005) doi:10.1074/jbc.M413332200
Xi H et al. A bacterial spermidine biosynthetic pathway via carboxyaminopropylagmatine. Sci Adv 9:eadj9075 (2023) doi:10.1126/sciadv.adj9075
Morimoto N et al. Dual biosynthesis pathway for longer-chain polyamines in the hyperthermophilic archaeon Thermococcus kodakarensis. J Bacteriol 192:4991-5001 (2010) doi:10.1128/JB.00279-10
